Relations of Homo sapiens ZNF746 in PhosphoSitePlus, through Pathway Commons

ZNF746 has its phosphorylation controlled by ABL1 [PMID 19835603, 34581802]; PINK1 [PMID 23186163, 27251275, 28122242].